alox5ap (ZFIN:ZDB-GENE-030131-9322)
GO-CAM causal activity model. Organism: Danio rerio.

Annotated activities:
- alox5ap acts causally upstream of or within angiogenesis [PMID 19389629]